A compound

[Properties]
- Formula: C12H18O2
- Exact mass: 194.1307
- Mol weight: 194.27

Name of this compound: Neocnidilide
KEGG compound C17002

[Cross-references]
- CAS: 4567-33-3
- PubChem: 96023487
- NIKKAJI: J397.497I
